Complex: CDC25B-ESR1 complex
Species: Homo sapiens
Database: CORUM
Description: ESR1 activation yielded about a 10-fold increase in the reporter gene expression after treatment with its ligand estradiol (E2). Co-expression of Cdc25B with ESR1 consistently leads to a further about 4-fold increase in hormone- and receptor-dependent transcriptional activity.
Functions: nucleus; cellular response to hormone stimulus; response to estrogen; positive regulation of DNA-templated transcription
Drugs: Using luciferase reporter gene experiments in HeLa cells, it was shown that estradiol (E2) increases the activity of the CDC25B-ESR1 complex (PMID: 11689696).
Cell line: MCF-7 cells
Purification: two hybrid; coimmunoprecipitation
Reference: PMID 11689696

Subunits (2):
- CDC25B (cell division cycle 25B): M-phase inducer phosphatase 2
- ESR1 (estrogen receptor 1): Estrogen receptor
